ModelSEED biochemistry: compounds

bryostatin 0 (cpd45806): formula C37H56O14, charge 0, mass 724.841; SMILES COC(=O)/C=C1/C[C@H]2C[C@]3(O)O[C@H](C[C@@H](O)CC(=O)O[C@@H]([C@@H](C)O)C[C@@H]4C/C(=C\C(=O)OC)C[C@@](O)(O4)C(C)(C)/C=C/[C@@H](C1)O2)C[C@H](O)C3(C)C; InChIKey QPXQNESQODHOAD-IJBIPHRTSA-N; MetaCyc CPD-22159; reaction: a 3,5,7-trihydroxy-10-[(4Z)-4-(2-methoxy-2-oxoethylidene)-6-[(1E,6E)-8-methoxy-3,3-dimethyl-4,8-dioxo-6-[(2S,4R,5R)-2,4,5-trihydroxyhexyl]octa-1,6-dien-1-yl]oxan-2-yl]-8,8-dimethyl-9-oxodecanoyl-[BryD PKS] <=> bryostatin 0 + a holo [BryD polyketide synthase] (rxn57716)
bryostatin 13 (cpd45807): formula C42H64O15, charge 0, mass 808.959; SMILES CCCCC(=O)O[C@H]1C[C@H]2C[C@@H](O)CC(=O)O[C@@H]([C@@H](C)O)C[C@@H]3C/C(=C\C(=O)OC)C[C@@](O)(O3)C(C)(C)/C=C/[C@H]3C/C(=C\C(=O)OC)C[C@@H](C[C@](O)(O2)C1(C)C)O3; InChIKey HAZANABSATYRMA-KKQZHZRBSA-N; MetaCyc CPD-22174
neospongosterol (cpd45808): formula C28H48O, charge 0, mass 400.687; SMILES CC(C)[C@@H](C)/C=C/[C@@H](C)[C@H]1CC[C@H]2[C@@H]3CC[C@H]4C[C@@H](O)CC[C@]4(C)[C@H]3CC[C@]12C; InChIKey PRKPDIRLXGMLSU-XVPLPGRKSA-N; synonyms (3beta,5alpha,22E,24R)-ergost-22-en-3-ol; spongestrin; spongosterol; MetaCyc CPD-25305
bryostatin 10 (cpd45809): formula C42H64O15, charge 0, mass 808.959; SMILES COC(=O)/C=C1/C[C@H]2C[C@]3(O)O[C@H](C[C@@H](O)CC(=O)O[C@@H]([C@@H](C)O)C[C@@H]4C/C(=C\C(=O)OC)C[C@@](O)(O4)C(C)(C)/C=C/[C@@H](C1)O2)C[C@H](OC(=O)C(C)(C)C)C3(C)C; InChIKey AVJAOOKIOFJJOC-VADSYKNVSA-N; MetaCyc CPD-22171
(E)-3beta,14beta,21-trihydroxy-23-nor-5-beta-chol-20(22)-enate (cpd45810): formula C23H35O5, charge -1, mass 391.526; SMILES C[C@]12CC[C@H](O)C[C@H]1CC[C@@H]1[C@@H]2CC[C@]2(C)[C@@H](/C(=C\C(=O)[O-])CO)CC[C@]12O; InChIKey ALPCSLPSMKPZMZ-CDBLPVQGSA-M; MetaCyc CPD-22589
tris(2-carboxyethyl)phosphine (cpd45811): formula C9H13O6P, charge -2, mass 247.164; SMILES O=C([O-])CC[PH+](CCC(=O)[O-])CCC(=O)[O-]; InChIKey PZBFGYYEXUXCOF-UHFFFAOYSA-L; synonyms 3,3',3"-phosphanetriyltripropanoate; 3,3',3"-phosphanetriyltripropanoic acid; TCEP; MetaCyc CPD-24379
bryostatin 7 (cpd45812): formula C41H60O17, charge 0, mass 824.915; SMILES COC(=O)/C=C1/C[C@H]2C[C@]3(O)O[C@H](C[C@@H](O)CC(=O)O[C@@H]([C@@H](C)O)C[C@@H]4C/C(=C\C(=O)OC)[C@H](OC(C)=O)[C@@](O)(O4)C(C)(C)/C=C/[C@@H](C1)O2)C[C@H](OC(C)=O)C3(C)C; InChIKey FCYKUTUWVZTVAK-LCPCCJDFSA-N; MetaCyc CPD-22168
28-homoteasterone (cpd45813): formula C29H50O4, charge 0, mass 462.712; SMILES CC[C@@H](C(C)C)[C@@H](O)[C@H](O)[C@@H](C)[C@H]1CC[C@H]2[C@@H]3CC(=O)[C@H]4C[C@@H](O)CC[C@]4(C)[C@H]3CC[C@]12C; InChIKey DYENWMUXSKPFLC-KBEVHYEMSA-N; synonyms 28-homoTE; MetaCyc CPD-25290
bryostatin 4 (cpd45815): formula C47H72O17, charge 0, mass 909.076; SMILES CCCCC(=O)O[C@H]1/C(=C/C(=O)OC)C[C@H]2C[C@H]([C@@H](C)O)OC(=O)C[C@H](O)C[C@@H]3C[C@H](OC(=O)C(C)(C)C)C(C)(C)[C@](O)(C[C@@H]4C/C(=C/C(=O)OC)C[C@H](/C=C/C(C)(C)[C@]1(O)O2)O4)O3; InChIKey XMOXXDKONLPYJZ-WDIZDXPISA-N; MetaCyc CPD-22164
bryostatin 17 (cpd45816): formula C42H64O14, charge 0, mass 792.959; SMILES COC(=O)/C=C1/C[C@H]2C[C@]3(O)O[C@H](C[C@@H](O)CC(=O)O[C@@H]([C@@H](C)O)C[C@@H]4CC(CC(=O)OC)=CC(O4)C(C)(C)/C=C/[C@@H](C1)O2)C[C@H](OC(=O)C(C)(C)C)C3(C)C; InChIKey IABNGLPPPJZKID-SJLIVOCMSA-N; MetaCyc CPD-22178
bryostatin 3 (cpd45818): formula C46H64O17, charge 0, mass 889.001; SMILES CCC/C=C/C=C/C(=O)O[C@H]1C2=CC(=O)O[C@@H]2[C@H]2C[C@H]([C@H](C)O)OC(=O)C[C@H](O)C[C@@H]3C[C@H](OC(C)=O)C(C)(C)[C@](O)(C[C@@H]4C/C(=C/C(=O)OC)C[C@H](/C=C/C(C)(C)[C@]1(O)O2)O4)O3; InChIKey BSNHYLUEHJOXFN-FBKAVTBYSA-N; MetaCyc CPD-22161
bryostatin 14 (cpd45819): formula C42H64O16, charge 0, mass 824.958; SMILES COC(=O)/C=C1/C[C@H]2C[C@]3(O)O[C@H](C[C@@H](O)CC(=O)O[C@@H]([C@@H](C)O)C[C@@H]4C/C(=C\C(=O)OC)[C@H](O)[C@@](O)(O4)C(C)(C)/C=C/[C@@H](C1)O2)C[C@H](OC(=O)C(C)(C)C)C3(C)C; InChIKey HHANMGRRDYCISA-HWCKPRLCSA-N; MetaCyc CPD-22175
bryostatin 11 (cpd45820): formula C39H58O15, charge 0, mass 766.878; SMILES COC(=O)/C=C1/C[C@H]2C[C@]3(O)O[C@H](C[C@@H](O)CC(=O)O[C@@H]([C@@H](C)O)C[C@@H]4C/C(=C\C(=O)OC)C[C@@](O)(O4)C(C)(C)/C=C/[C@@H](C1)O2)C[C@H](OC(C)=O)C3(C)C; InChIKey JRQFNGIJTPIORD-NQQSLBFXSA-N; MetaCyc CPD-22172
bryostatin 8 (cpd45822): formula C47H72O17, charge 0, mass 909.076; SMILES CCCCC(=O)O[C@H]1C[C@H]2C[C@@H](O)CC(=O)O[C@@H]([C@@H](C)O)C[C@@H]3C/C(=C\C(=O)OC)[C@H](OC(=O)CCCC)[C@@](O)(O3)C(C)(C)/C=C/[C@H]3C/C(=C\C(=O)OC)C[C@@H](C[C@](O)(O2)C1(C)C)O3; InChIKey BMSTTWULBPAUMN-ZRTIFCOASA-N; MetaCyc CPD-22169
bryostatin 5 (cpd45823): formula C44H66O17, charge 0, mass 866.995; SMILES COC(=O)/C=C1/C[C@H]2C[C@]3(O)O[C@H](C[C@@H](O)CC(=O)O[C@@H]([C@@H](C)O)C[C@@H]4C/C(=C\C(=O)OC)[C@H](OC(C)=O)[C@@](O)(O4)C(C)(C)/C=C/[C@@H](C1)O2)C[C@H](OC(=O)C(C)(C)C)C3(C)C; InChIKey XZAQIQKAOHLLHC-XPACPEJCSA-N; MetaCyc CPD-22165
bryostatin 18 (cpd45824): formula C42H64O15, charge 0, mass 808.959; SMILES COC(=O)/C=C1/C[C@H]2C[C@]3(O)O[C@H](C[C@@H](O)CC(=O)O[C@@H]([C@@H](C)O)C[C@@H]4C/C(=C/C(=O)OC)C[C@@](O)(O4)C(C)(C)/C=C/[C@@H](C1)O2)C[C@H](OC(=O)C(C)(C)C)C3(C)C; InChIKey AVJAOOKIOFJJOC-VXOITNNESA-N; MetaCyc CPD-22179
bryostatin 19 (cpd45826): formula C46H68O17, charge 0, mass 893.033; SMILES CCCCC(=O)O[C@H]1C2=CC(=O)O[C@@H]2[C@H]2C[C@H]([C@H](C)O)OC(=O)C[C@H](O)C[C@@H]3C[C@H](OC(=O)C(C)(C)C)C(C)(C)[C@](O)(C[C@@H]4C/C(=C/C(=O)OC)C[C@H](/C=C/C(C)(C)[C@]1(O)O2)O4)O3; InChIKey USCSDLWGVDBEBU-VNZRLILHSA-N; MetaCyc CPD-22162
ethyl ferulate (cpd45827): formula C12H14O4, charge 0, mass 222.24; SMILES CCOC(=O)/C=C/c1ccc(O)c(OC)c1; InChIKey ATJVZXXHKSYELS-FNORWQNLSA-N; synonyms ethyl 4-hydroxy-3-methoxycinnamate; MetaCyc CPD-23483
bryostatin 15 (cpd45828): formula C47H68O18, charge 0, mass 921.043; SMILES CCC(O)/C=C/C=C/C(=O)O[C@H]1/C(=C/C(=O)OC)C[C@H]2C[C@H]([C@@H](C)O)OC(=O)C[C@H](O)C[C@@H]3C[C@H](OC(C)=O)C(C)(C)[C@](O)(C[C@@H]4C/C(=C/C(=O)OC)C[C@H](/C=C/C(C)(C)[C@]1(O)O2)O4)O3; InChIKey FHGLMEYTRPWSLO-YMHKSPTMSA-N; MetaCyc CPD-22176
bryostatin 12 (cpd45830): formula C50H74O17, charge 0, mass 947.124; SMILES CCC/C=C/C=C/C(=O)O[C@H]1/C(=C/C(=O)OC)C[C@H]2C[C@H]([C@@H](C)O)OC(=O)C[C@H](O)C[C@@H]3C[C@H](OC(=O)CCCC)C(C)(C)[C@](O)(C[C@@H]4C/C(=C/C(=O)OC)C[C@H](/C=C/C(C)(C)[C@]1(O)O2)O4)O3; InChIKey KAZZWKOTMBLDAJ-IRISFTNMSA-N; MetaCyc CPD-22173
bryostatin 9 (cpd45831): formula C44H66O17, charge 0, mass 866.995; SMILES CCCCC(=O)O[C@H]1/C(=C/C(=O)OC)C[C@H]2C[C@H]([C@@H](C)O)OC(=O)C[C@H](O)C[C@@H]3C[C@H](OC(C)=O)C(C)(C)[C@](O)(C[C@@H]4C/C(=C/C(=O)OC)C[C@H](/C=C/C(C)(C)[C@]1(O)O2)O4)O3; InChIKey UWHHOLKMRZRKNF-MBQVCFBJSA-N; MetaCyc CPD-22170
bryostatin 6 (cpd45832): formula C44H66O17, charge 0, mass 866.995; SMILES CCCCC(=O)O[C@H]1C[C@H]2C[C@@H](O)CC(=O)O[C@@H]([C@@H](C)O)C[C@@H]3C/C(=C\C(=O)OC)[C@H](OC(C)=O)[C@@](O)(O3)C(C)(C)/C=C/[C@H]3C/C(=C\C(=O)OC)C[C@@H](C[C@](O)(O2)C1(C)C)O3; InChIKey OQURRSMFGGGYSK-MBQVCFBJSA-N; MetaCyc CPD-22167
bryostatin 20 (cpd45833): formula C41H60O15, charge 0, mass 792.916; SMILES COC(=O)/C=C1/C[C@H]2C[C@]3(O)O[C@H](C[C@@H](O)CC(=O)O[C@@H]([C@H](C)O)C[C@H]4O[C@](O)(CC5=CC(=O)O[C@@H]54)C(C)(C)/C=C/[C@@H](C1)O2)C[C@H](OC(=O)C(C)(C)C)C3(C)C; InChIKey CYISYNAHSIYBII-YICCDBSDSA-N; MetaCyc CPD-22163
ethyl ferulate-4-glucoside (cpd45834): formula C18H24O9, charge 0, mass 384.382; SMILES CCOC(=O)/C=C/c1ccc(O[C@@H]2O[C@H](CO)[C@@H](O)[C@H](O)[C@H]2O)c(OC)c1; InChIKey IBNPXLCLALXSNA-AYWHNNKPSA-N; MetaCyc CPD-23484
glucobarbarin (cpd45835): formula C15H20NO10S2, charge -1, mass 438.444; SMILES O=S(=O)([O-])O/N=C(/CC(O)c1ccccc1)S[C@H]1O[C@@H](CO)[C@H](O)[C@@H](O)[C@@H]1O; InChIKey GAPDDBFHNYHZIS-FUFVSQOXSA-M; synonyms 2(R)-hydroxy-2-phenylethyl glucosinolate; MetaCyc CPD-25260
(4R)-4-hydroxy-L-isoleucine (cpd45837): formula C6H13NO3, charge 0, mass 147.174; SMILES C[C@H]([C@H]([NH3+])C(=O)[O-])[C@@H](C)O; InChIKey OSCCDBFHNMXNME-LMVFSUKVSA-N; MetaCyc CPD-22984
potassium gluconate (cpd45839): MetaCyc CPD-22950
sodium bicarbonate (cpd45840): formula CHNaO3, mass 84.006996; synonyms sodium hydrogencarbonate; MetaCyc CPD-22421
4-phenylhexanoyl-Coa (cpd45841): formula C33H46N7O17P3S, charge -4, mass 937.744; SMILES CC(C)(COP(=O)([O-])OP(=O)([O-])OC[C@H]1O[C@@H](n2cnc3c(N)ncnc32)[C@H](O)[C@@H]1OP(=O)([O-])[O-])[C@@H](O)C(=O)NCCC(=O)NCCSC(=O)CCCCCc1ccccc1; InChIKey OAHFEZJOUHHSLO-GMHMEAMDSA-J; MetaCyc CPD-22514
5-phenylpentanoyl-CoA (cpd45842): formula C32H44N7O17P3S, charge -4, mass 923.718; SMILES CC(C)(COP(=O)([O-])OP(=O)([O-])OC[C@H]1O[C@@H](n2cnc3c(N)ncnc32)[C@H](O)[C@@H]1OP(=O)([O-])[O-])[C@@H](O)C(=O)NCCC(=O)NCCSC(=O)CCCCc1ccccc1; InChIKey OIQDADZOFIRNGQ-GRBGHKMPSA-J; synonyms 5-phenylvaleryl-CoA; MetaCyc CPD-22511
5-phenylheptanoyl-CoA (cpd45843): formula C34H48N7O17P3S, charge -4, mass 951.771; SMILES CC(C)(COP(=O)([O-])OP(=O)([O-])OC[C@H]1O[C@@H](n2cnc3c(N)ncnc32)[C@H](O)[C@@H]1OP(=O)([O-])[O-])[C@@H](O)C(=O)NCCC(=O)NCCSC(=O)CCCCCCc1ccccc1; InChIKey IYRSZTRAXDUBTK-QYIUPXBKSA-J; MetaCyc CPD-22512
8-phenyldecanoyl-CoA (cpd45845): formula C37H54N7O17P3S, charge -4, mass 993.852; SMILES CC(C)(COP(=O)([O-])OP(=O)([O-])OC[C@H]1O[C@@H](n2cnc3c(N)ncnc32)[C@H](O)[C@@H]1OP(=O)([O-])[O-])[C@@H](O)C(=O)NCCC(=O)NCCSC(=O)CCCCCCCCCc1ccccc1; InChIKey LUEMKAMOOJWJQZ-BBECNAHFSA-J; MetaCyc CPD-22513; reaction: ATP + CoA + 10-phenyldecanoate <=> PPi + AMP + 8-phenyldecanoyl-CoA (rxn57600)
4-phenylbutanoyl-Coa (cpd45846): formula C31H42N7O17P3S, charge -4, mass 909.691; SMILES CC(C)(COP(=O)([O-])OP(=O)([O-])OC[C@H]1O[C@@H](n2cnc3c(N)ncnc32)[C@H](O)[C@@H]1OP(=O)([O-])[O-])[C@@H](O)C(=O)NCCC(=O)NCCSC(=O)CCCc1ccccc1; InChIKey NWMFUNHMPFMPTN-HSJNEKGZSA-J; MetaCyc CPD-22510; reaction: ATP + CoA + 4-phenylbutanoic acid <=> PPi + AMP + 4-phenylbutanoyl-Coa (rxn60362)
histamine dihydrochloride (cpd45847): MetaCyc CPD-25865
sodium stibogluconate (cpd45848): formula C12H35Na3O26Sb2, mass 853.83594; synonyms myostibin; stibanate; stibanose; stibatin; stibinol; MetaCyc CPD-24384
marinoloyl-CoA A (cpd45849): formula C46H72N7O24P3S, charge -4, mass 1232.089; SMILES C/C(=C\C(=O)OCCCCCCCC(=O)SCCNC(=O)CCNC(=O)[C@H](O)C(C)(C)COP(=O)([O-])OP(=O)([O-])OC[C@H]1O[C@@H](n2cnc3c(N)ncnc32)[C@H](O)[C@@H]1OP(=O)([O-])[O-])[C@@H](O)[C@@H]1OC[C@H](C/C=C/[C@@H](C)[C@H](C)O)[C@@H](O)[C@H]1O; InChIKey UMKIIOMABRQVQM-XPVVAMQHSA-J; MetaCyc CPD-22129
histidine HCl (cpd45850): MetaCyc CPD-22946
butylmalonyl-CoA (cpd45851): formula C28H41N7O19P3S, charge -5, mass 904.649; SMILES CCCCC(C(=O)[O-])C(=O)SCCNC(=O)CCNC(=O)[C@H](O)C(C)(C)COP(=O)([O-])OP(=O)([O-])OC[C@H]1O[C@@H](n2cnc3c(N)ncnc32)[C@H](O)[C@@H]1OP(=O)([O-])[O-]; InChIKey OSSGQGDHVMDIST-XGGCCDIMSA-I; MetaCyc CPD-25686; reaction: NADP + butylmalonyl-CoA <=> NADPH + CO2 + (2E)-Hexenoyl-CoA (rxn60166)
hexylmalonyl-CoA (cpd45852): formula C30H45N7O19P3S, charge -5, mass 932.702; SMILES CCCCCCC(C(=O)[O-])C(=O)SCCNC(=O)CCNC(=O)[C@H](O)C(C)(C)COP(=O)([O-])OP(=O)([O-])OC[C@H]1O[C@@H](n2cnc3c(N)ncnc32)[C@H](O)[C@@H]1OP(=O)([O-])[O-]; InChIKey IYBMWUXSPSFNQT-PMDCUQHOSA-I; MetaCyc CPD-25687; reaction: NADP + hexylmalonyl-CoA <=> NADPH + CO2 + (2E)-Octenoyl-CoA (rxn57215)
beta-citryl-L-glutamine (cpd45853): formula C11H13N2O9, charge -3, mass 317.232; SMILES NC(=O)CC[C@H](NC(=O)C(O)(CC(=O)[O-])CC(=O)[O-])C(=O)[O-]; InChIKey GAFZDAPQDNLMNN-YFKPBYRVSA-K; MetaCyc CPD-22333; reaction: H2O + beta-citryl-L-glutamine <=> L-Glutamine + Citrate (rxn59642)
alpha-D-galactose 1-phosphate dipotassium salt pentahydrate (cpd45854): MetaCyc CPD-25856
2,3,5-triphenyltetrazolium chloride (cpd45855): formula C19H15ClN4, mass 334.807; synonyms 2,3,5-triphenyl-2H-tetrazol-3-ium chloride; TTC; MetaCyc CPD-23651
pyridoxamine hydrochloride (cpd45856): synonyms 2-methyl-3-hydroxy-4-aminomethyl-5-hydroxymethylpyridene hydrochloride; 4-(aminomethyl)-5-hydroxy-6-methyl-3-pyridinemethanol hydrochloride; pyridoxamine chlorohydrate; pyridoxylamine hydrochloride; MetaCyc CPD-22933
uridine-5'-diphosphoglucose disodium salt (cpd45857): MetaCyc CPD-25846